Drug: Pamrevlumab (USAN/INN)
KEGG drug D10969

## Properties
Type: Peptide Monoclonal antibody
Sequence: (Heavy chain) EGQLVQSGGG LVHPGGSLRL SCAGSGFTFS SYGMHWVRQA PGKGLEWVSG IGTGGGTYST DSVKGRFTIS RDNAKNSLYL QMNSLRAEDM AVYYCARGDY YGSGSFFDCW GQGTLVTVSS ASTKGPSVFP LAPSSKSTSG GTAALGCLVK DYFPEPVTVS WNSGALTSGV HTFPAVLQSS GLYSLSSVVT VPSSSLGTQT YICNVNHKPS NTKVDKRVEP KSCDKTHTCP PCPAPELLGG PSVFLFPPKP KDTLMISRTP EVTCVVVDVS HEDPEVKFNW YVDGVEVHNA KTKPREEQYN STYRVVSVLT VLHQDWLNGK EYKCKVSNKA LPAPIEKTIS KAKGQPREPQ VYTLPPSREE MTKNQVSLTC LVKGFYPSDI AVEWESNGQP ENNYKTTPPV LDSDGSFFLY SKLTVDKSRW QQGNVFSCSV MHEALHNHYT QKSLSLSPG (Light chain) DIQMTQSPSS LSASVGDRVT ITCRASQGIS SWLAWYQQKP EKAPKSLIYA ASSLQSGVPS RFSGSGSGTD FTLTISSLQP EDFATYYCQQ YNSYPPTFGQ GTKLEIKRTV AAPSVFIFPP SDEQLKSGTA SVVCLLNNFY PREAKVQWKV DNALQSGNSQ ESVTEQDSKD STYSLSSTLT LSKADYEKHK VYACEVTHQG LSSPVTKSFN RGEC (Disulfide bridge: H22-H95, H147-H203, H223-L214, H229-H'229, H232-H'232, H264-H324, H370-H428, H'22-H'95, H'147-H'203, H'223-L'214, H'264-H'324, H'370-H'428, L23-L88, L134-L194, L'23-L'88, L'134-L'194)

## Efficacy
Antifibrotic, Antineoplastic, Connective tissue growth factor inhibitor

## Targets
CTGF

## Pathways of the targets
Apelin signaling pathway (hsa04371)
Hippo signaling pathway (hsa04390)

## Classification
Target-based classification of drugs > Cell surface molecules and ligands > Cell adhesion molecules: other families > CAM ligands > CTGF

## Cross-references
CAS: 946415-13-0
PubChem: 350078329
